# Esr1 (estrogen receptor 1 (alpha))

Organism: Mus musculus
Source: TRRUST v2
Content: regulatory links found by sentence-based text mining and checked by hand

Activated targets (13):
- Tnfsf11 (tumor necrosis factor (ligand) superfamily, member 11): PMID 11356664
- Nrf1 (nuclear respiratory factor 1): PMID 23892277
- Bmp2 (bone morphogenetic protein 2): PMID 12511606
- Ptgs1 (prostaglandin-endoperoxide synthase 1): PMID 15705965
- H19 (H19, imprinted maternally expressed transcript): PMID 10442637
- Igf1 (insulin-like growth factor 1): PMID 19920132
- Fasl (Fas ligand): PMID 18418063
- Tac2 (tachykinin 2): PMID 14592957
- Ltf (lactotransferrin): PMID 15525592
- F12 (coagulation factor XII (Hageman factor)): PMID 9794469
- Nell2 (NEL-like 2): PMID 20538601
- Slc2a4 (solute carrier family 2 (facilitated glucose transporter), member 4): PMID 16423895, 19366879
- Th (tyrosine hydroxylase): PMID 19818101

Repressed targets (3):
- Cdkn1a (cyclin dependent kinase inhibitor 1A): PMID 20696891
- Pparg (peroxisome proliferator activated receptor gamma): PMID 12421816, 15068509
- Stat5a (signal transducer and activator of transcription 5A): PMID 11682624

Targets, direction not stated (13):
- Slc7a1 (solute carrier family 7 (cationic amino acid transporter, y+ system), member 1): PMID 12960079
- Myc (Myc proto-oncogene, bHLH transcription factor): PMID 17095596
- Stat3 (signal transducer and activator of transcription 3): PMID 16627594
- Esrra (estrogen related receptor, alpha): PMID 12960079
- Srebf1 (sterol regulatory element binding transcription factor 1): PMID 24277692
- Vegfa (vascular endothelial growth factor A): PMID 18497067
- Pik3r1 (phosphoinositide-3-kinase regulatory subunit 1): PMID 11029009
- Ccnd1 (cyclin D1): PMID 17095596, 22521644
- Fos (Fos proto-oncogene, AP-1 transcription factor subunit): PMID 11726205
- Nr0b2 (nuclear receptor subfamily 0, group B, member 2): PMID 25943116
- Casp12 (caspase 12): PMID 19447924
- Cyp19a1 (cytochrome P450, family 19, subfamily a, polypeptide 1): PMID 19605792
- Pou3f1 (POU domain, class 3, transcription factor 1): PMID 8948648
